Relations of Homo sapiens ACTMAP in Comparative Toxicogenomics Database, through Pathway Commons
Gene-to-gene relations here were derived automatically, often by joining two papers through a shared chemical. They need not mean that one gene acts on the other.

ACTMAP has its expression controlled by NOG [PMID 27188386].
ACTMAP is affected by 17beta-estradiol [PMID 31614463]; Arsenic [PMID 25304211]; Lactic Acid [PMID 30851411]; N(alpha)-methyl-L-tryptophan [PMID 31054353]; Resveratrol [PMID 23557933]; benzo[a]pyrene [PMID 27901495]; caffeine [PMID 35688186]; carbamazepine [PMID 25979313]; diazinon [PMID 22964155]; dicrotophos [PMID 28302478]; dorsomorphin [PMID 27188386]; mancozeb [PMID 33396126]; phenylmercury acetate [PMID 27188386]; thimerosal [PMID 27188386]; urethane [PMID 28818685]; valproic acid [PMID 25979313, 29154799].